MNXR153699: Sn-glycerol-3-phosphoserine transport via ABC system (periplasm)

Reaction: H(+) [side 1] + ADP [side 1] + Glycerophosphoserine [side 1] + phosphate [side 1] = ATP [side 1] + Glycerophosphoserine [side 2] + H2O [side 1]
Mass and charge balanced. Transport between compartments.
Compounds:
- H(+) (MNXM1; mnx:PROTON), H, charge 1, SMILES [H+]
- ADP (MNXM40333; chebi:456216), C10H12N5O10P2, charge -3, SMILES NC1=NC=NC2=C1N=CN2[C@@H]1O[C@H](COP(=O)([O-])OP(=O)([O-])[O-])[C@@H](O)[C@H]1O
- Glycerophosphoserine (MNXM741693; biggM:g3ps), C6H13NO8P, charge -1, SMILES [NH3+]C(COP(=O)([O-])OCC(O)CO)C(=O)[O-]
- phosphate (MNXM9; chebi:43474), HO4P, charge -2, SMILES [H]OP(=O)([O-])[O-]
- ATP (MNXM3; chebi:30616), C10H12N5O13P3, charge -4, SMILES NC1=NC=NC2=C1N=CN2[C@@H]1O[C@H](COP(=O)([O-])OP(=O)([O-])OP(=O)([O-])[O-])[C@@H](O)[C@H]1O
- H2O (WATER; mnx:WATER), H2O, charge 0, SMILES [H]O[H]

The same reaction in each source database:
- BiGG G3PSabcpp (Sn-glycerol-3-phosphoserine transport via ABC system (periplasm)): ADP C10H12N5O10P2 [cytosol] + Glycerophosphoserine [cytosol] + H+ [cytosol] + Phosphate [cytosol] = ATP C10H12N5O13P3 [cytosol] + H2O H2O [cytosol] + Glycerophosphoserine [periplasm]
